L-kynurenine + pyruvate = 4-(2-aminophenyl)-2,4-dioxobutanoate + L-alanine
Rhea reaction RHEA:65920

Left side:
- L-kynurenine [L-kynurenine zwitterion]: CHEBI:57959; formula C10H12N2O3, charge 0; SMILES Nc1ccccc1C(=O)C[C@H]([NH3+])C(=O)[O-]
- pyruvate: CHEBI:15361; formula C3H3O3, charge -1; SMILES CC(=O)C(=O)[O-]
Right side:
- 4-(2-aminophenyl)-2,4-dioxobutanoate: CHEBI:58147; formula C10H8NO4, charge -1; SMILES Nc1ccccc1C(=O)CC(=O)C(=O)[O-]
- L-alanine [L-alanine zwitterion]: CHEBI:57972; formula C3H7NO2, charge 0; SMILES C[C@H]([NH3+])C(=O)[O-]
Reaction SMILES (left to right): NC1=CC=CC=C1C(=O)C[C@H]([NH3+])C(=O)[O-].CC(=O)C(=O)[O-]>>NC1=C(C(=O)CC(=O)C(=O)[O-])C=CC=C1.C[C@H]([NH3+])C(=O)[O-]
Status: approved, chemically balanced.
Gene Ontology function: GO:0047635 L-alanine:oxo-acid transaminase activity
Comment: RHEA:65920 part of RHEA:65916
Specific form of: a 2-oxocarboxylate + L-alanine = an L-alpha-amino acid + pyruvate (RHEA:19953)

Literature: PMID:11880382, PMID:12220660, PMID:16262702, PMID:15556614
